Ehlers-Danlos syndrome classic type
Organism: Homo sapiens
Source: DisGeNet, disease

Members (3):
COL1A1, COL5A1, COL5A2